Organism: Homo sapiens

Complexes listed under this subunit:
1. [this subunit] x4 [PDB; PDB:1apz, PDB:1apy]

Subunit: AGA